Candidate Homo sapiens genes, from OCR of the figure and alias matching: HGF, STAT3, CTNNB1, GAB1, CRK

Caption: HGF/c-MET signaling pathway network: After tumor-associated fibroblasts (CAF) produce and secrete inactive precursor HGF (Pro-HGF), Pro-HGF is converted to active HGF by matriptase on the surface of the cancer cell and binds to its receptor c-MET, resulting in heterodimerization of c-MET monomers. Residues Y1234 and Y1235 present in the catalytic domain undergo autophosphorylation, which in turn phosphorylates the C-terminal tyrosine residues (Y1349, Y1356), and serves as a docking site for downstream bridging molecules. The downstream docking molecules include GAB1, GRB2, SHC, CRK, PI3K, PLCγ1, SHP2, and STAT3, which further activate the downstream pathways of HGF/c-MET, including RAS/MAPK, PI3K/AKT, Wnt/β-Catenin, and JAK/STAT, to drive transcriptome changes and ultimately mediate the phenotypic changes of the cancer cells, including proliferation, migration, invasion, and metastasis. This figure was created using Figdraw
Paper: Targeting HGF/c-MET signaling to regulate the tumor microenvironment: Implications for counteracting tumor immune evasion. Yang Xia, et al. Cell Commun Signal. 2025;23(NA). PMC11762533, F1
Pathway figure: Targeting HGF/c-MET signaling to regulate the tumor microenvironment: Implications for counteracting tumor immune evasion
